MNXR116900: reaction in the MetaNetX namespace

Reaction: 16, 17-dihydro-16alpha, 17-dihydroxy gibberellin A9 = 16alpha, 17-epoxy gibberellin A9
Not balanced or not checked.
Compounds:
- 16, 17-dihydro-16alpha, 17-dihydroxy gibberellin A9 (MNXM728301; metacycM:CPD-12362), C19H25O6, charge -1, SMILES C[C@@]12CCC[C@@]3(OC1=O)[C@@H]1CC[C@@H]4C[C@]1(C[C@]4(O)CO)[C@@H](C(=O)[O-])[C@@H]32
- 16alpha, 17-epoxy gibberellin A9 (MNXM741718; metacycM:CPD-12354), C19H23O5, charge -1, SMILES C[C@@]12CCC[C@@]3(OC1=O)[C@@H]1CC[C@@H]4C[C@]1(CC41CO1)[C@@H](C(=O)[O-])[C@@H]32

The same reaction in each source database:
- MetaCyc RXN-11393: 16alpha, 17-epoxy gibberellin A9 => 16, 17-dihydro-16alpha, 17-dihydroxy gibberellin A9
